Pathway figure: Targeted transcriptomic study of the implication of central metabolic pathways in mannosylerythritol lipids biosynthesis in Pseudozyma antarctica T-34
Paper: Targeted transcriptomic study of the implication of central metabolic pathways in mannosylerythritol lipids biosynthesis in Pseudozyma antarctica T-34. Keisuke Wada, et al. PLoS One. 2020;15(1):e0227295. PMC6953796, F1
Possible Homo sapiens genes, matched automatically to the figure's text: RAB8A, LYST

Caption: Emt1p: mannose/erythritol transferase; Mac1p and Mac2p: acyl-transferases; Mat1p: acetyl-transferase; Mmf1p: predicted MEL transporter.
